Zhang2009 - Genome-scale metabolic network of Thermotoga maritima (BioModels MODEL1507180048): Reactions with no subsystem (part 3 of 3)
Organism: Thermotoga maritima
495 reactions and 364 genes.

reaction | equation | compartment | EC | gene rule | PMID
methylthioadenosine nucleosidase | 5-Methylthioadenosine + H2O => 5-Methylthio-D-ribose + Adenine | cytoplasm | 3.2.2.16, 3.2.2.9 | TM_1129 | -
spermine synthase | S-Adenosylmethioninamine + Spermidine => 5-Methylthioadenosine + H+ + Spermine | cytoplasm | 2.5.1.16, 2.5.1.22 | - | -
Methionyl-tRNA synthetase | ATP + L-Methionine + tRNA(Met) => AMP + L-Methionyl-tRNA (Met) + Diphosphate | cytoplasm | 6.1.1.10 | TM_1085 | -
5-methyltetrahydropteroyltriglutamate-homocysteine S-methyltransferase | 5-Methyltetrahydropteroyltri-L-glutamate + L-Homocysteine => L-Methionine + Tetrahydropteroyltri-L-glutamate | cytoplasm | - | TM_1286 | -
ornithine transaminase | 2-Oxoglutarate + Ornithine => L-Glutamate 5-semialdehyde + L-Glutamate | cytoplasm | 2.6.1.13 | TM_1785 | -
histidinol-phosphatase | H2O + L-Histidinol phosphate => L-Histidinol + Phosphate | cytoplasm | 3.1.3.15 | TM_0804 | -
histidinol dehydrogenase | H2O + L-Histidinol + 2 Nicotinamide adenine dinucleotide => 3 H+ + L-Histidine + 2 Nicotinamide adenine dinucleotide - reduced | cytoplasm | 1.1.1.23 | TM_1041 | -
Histidyl-tRNA synthetase | ATP + L-Histidine + tRNA(His) => AMP + L-Histidyl-tRNA(His) + Diphosphate | cytoplasm | 6.1.1.21 | TM_1090 | -
carbamoyl-phosphate synthase (glutamine-hydrolysing) | 2 ATP + L-Glutamine + H2O + Bicarbonate => 2 ADP + Carbamoyl phosphate + L-Glutamate + 2 H+ + Phosphate | cytoplasm | 6.3.5.5 | TM_0558 and TM_0557 | -
CTP synthase (glutamine) | ATP + L-Glutamine + H2O + UTP => ADP + CTP + L-Glutamate + 2 H+ + Phosphate | cytoplasm | 6.3.4.2 | TM_0803 | -
CTP:Inositol-1-phosphate cytidylyltransferase | CTP + H+ + 1D-myo-Inositol 1-phosphate => CDP-Inositol + Diphosphate | cytoplasm | - | TM_1418 | -
Phospho-di-inositol-1-phosphate synthase | CDP-Inositol + myo-Inositol => CMP + di-myo-inositol 1,1' phosphate + H+ | cytoplasm | - | TM_1418 | -
nucleoside-diphosphate kinase (ATP:CDP) | ATP + CDP <=> ADP + CTP | cytoplasm | 2.7.4.6 | - | -
Nucleoside triphosphate pyrophosphorylase (ctp) | CTP + H2O => CMP + H+ + Diphosphate | cytoplasm | 3.6.1.65, 3.6.1.8, 3.6.1.9 | TM_0913 | -
ribonucleoside-triphosphate reductase (CTP) | CTP + Reduced thioredoxin => dCTP + H2O + Oxidized thioredoxin | cytoplasm | 1.17.4.2 | TM_0385 | -
nucleoside-diphosphate kinase (ATP:dCDP) | ATP + dCDP <=> ADP + dCTP | cytoplasm | 2.7.4.6 | - | -
Nucleoside triphosphate pyrophosphorylase (dctp) | dCTP + H2O => dCMP + H+ + Diphosphate | cytoplasm | 3.6.1.12, 3.6.1.65, 3.6.1.9 | TM_0913 | -
cytidylate kinase (dCMP) | ATP + dCMP <=> ADP + dCDP | cytoplasm | 2.7.4.13, 2.7.4.14, 2.7.4.25 | TM_1443 | -
dCMP deaminase | dCMP + H2O + H+ <=> dUMP + Ammonium | cytoplasm | 3.5.4.12 | TM_0404 | -
5'-nucleotidase (dUMP) | dUMP + H2O => Deoxyuridine + Phosphate | cytoplasm | 3.1.3.5, 3.1.3.89 | TM_1662 | -
deoxyuridine kinase (ATP:Deoxyuridine) | ATP + Deoxyuridine => ADP + dUMP + H+ | cytoplasm | 2.7.1.145, 2.7.1.21 | TM_0401 | -
thymidylate synthase (FAD dependent) | dUMP + H+ + 5,10-Methylenetetrahydrofolate + Nicotinamide adenine dinucleotide phosphate - reduced => dTMP + Nicotinamide adenine dinucleotide phosphate + 5,6,7,8-Tetrahydrofolate | cytoplasm | 2.1.1.148 | TM_0449 | -
dTMP kinase | ATP + dTMP <=> ADP + dTDP | cytoplasm | 2.7.4.12, 2.7.4.13, 2.7.4.9 | TM_1099 | -
nucleoside-diphosphate kinase (ATP:dTDP) | ATP + dTDP <=> ADP + dTTP | cytoplasm | 2.7.4.6 | - | -
Nucleoside triphosphate pyrophosphorylase (dttp) | dTTP + H2O => dTMP + H+ + Diphosphate | cytoplasm | 3.6.1.19, 3.6.1.9 | TM_0913 | -
5'-nucleotidase (dTMP) | dTMP + H2O => Phosphate + Thymidine | cytoplasm | 3.1.3.35, 3.1.3.5, 3.1.3.89 | TM_1662 | -
thymidine kinase (ATP:thymidine) | ATP + Thymidine => ADP + dTMP + H+ | cytoplasm | 2.7.1.145, 2.7.1.21 | TM_0401 | -
uridylate kinase (dUMP) | ATP + dUMP <=> ADP + dUDP | cytoplasm | 2.7.4.13, 2.7.4.4, 2.7.4.9 | TM_1443 | -
5'-nucleotidase (dCMP) | dCMP + H2O => Deoxycytidine + Phosphate | cytoplasm | 3.1.3.5, 3.1.3.89 | TM_1662 | -
deoxycytidine deaminase | Deoxycytidine + H2O + H+ => Deoxyuridine + Ammonium | cytoplasm | 3.5.4.5 | TM_0846 | -
thioredoxin reductase (NADPH) | H+ + Nicotinamide adenine dinucleotide phosphate - reduced + Oxidized thioredoxin => Nicotinamide adenine dinucleotide phosphate + Reduced thioredoxin | cytoplasm | 1.6.4.5, 1.8.1.9 | TM_0134 or TM_0869 | -
ribonucleoside-diphosphate reductase (ADP) | ADP + Reduced thioredoxin => dADP + H2O + Oxidized thioredoxin | cytoplasm | 1.17.4.1 | TM_0118 | -
nucleoside-diphosphate kinase (ATP:dADP) | ATP + dADP <=> ADP + dATP | cytoplasm | 2.7.4.6 | - | -
Nucleoside triphosphate pyrophosphorylase (datp) | dATP + H2O => dAMP + H+ + Diphosphate | cytoplasm | 3.6.1.19, 3.6.1.9 | TM_0913 | -
5'-nucleotidase (dAMP) | dAMP + H2O => Deoxyadenosine + Phosphate | cytoplasm | 3.1.3.5, 3.1.3.89 | TM_1662 | -
ribonucleoside-diphosphate reductase (GDP) | GDP + Reduced thioredoxin => dGDP + H2O + Oxidized thioredoxin | cytoplasm | 1.17.4.1 | TM_0118 | -
nucleoside-diphosphate kinase (ATP:dGDP) | ATP + dGDP <=> ADP + dGTP | cytoplasm | 2.7.4.6 | - | -
Nucleoside triphosphate pyrophosphorylase (dgtp) | dGTP + H2O => dGMP + H+ + Diphosphate | cytoplasm | 3.6.1.-, 3.6.1.19, 3.6.1.9 | TM_0913 | -
5'-nucleotidase (dGMP) | dGMP + H2O => Deoxyguanosine + Phosphate | cytoplasm | 3.1.3.5, 3.1.3.89 | TM_1662 | -
ribonucleoside-diphosphate reductase (CDP) | CDP + Reduced thioredoxin => dCDP + H2O + Oxidized thioredoxin | cytoplasm | 1.17.4.1 | TM_0118 | -
ribonucleoside-diphosphate reductase (UDP) | Reduced thioredoxin + UDP => dUDP + H2O + Oxidized thioredoxin | cytoplasm | 1.17.4.1 | TM_0118 | -
ribonucleoside-triphosphate reductase (ATP) | ATP + Reduced thioredoxin => dATP + H2O + Oxidized thioredoxin | cytoplasm | 1.17.4.2 | TM_0385 | -
ribonucleoside-triphosphate reductase (GTP) | GTP + Reduced thioredoxin => dGTP + H2O + Oxidized thioredoxin | cytoplasm | 1.17.4.2 | TM_0385 | -
ribonucleoside-triphosphate reductase (UTP) | Reduced thioredoxin + UTP => dUTP + H2O + Oxidized thioredoxin | cytoplasm | 1.17.4.2 | TM_0385 | -
dUTP diphosphatase | dUTP + H2O => dUMP + H+ + Diphosphate | cytoplasm | 3.6.1.-, 3.6.1.23, 3.6.1.9 | TM_0913 | -
glycine cleavage system, cytosol | CO2 + 5,10-Methylenetetrahydrofolate + Nicotinamide adenine dinucleotide - reduced + Ammonium => Glycine + Nicotinamide adenine dinucleotide + 5,6,7,8-Tetrahydrofolate | cytoplasm | 1.4.4.2, 1.8.1.4, 2.1.2.10 | TM_0211 | -
methylenetetrahydrofolate dehydrogenase (NADP) | 5,10-Methylenetetrahydrofolate + Nicotinamide adenine dinucleotide phosphate <=> 5,10-Methenyltetrahydrofolate + Nicotinamide adenine dinucleotide phosphate - reduced | cytoplasm | 1.5.1.5 | TM_1767 | -
formimidoyltransferase cyclodeaminase reversible | 5-Formiminotetrahydrofolate + 2 H+ <=> 5,10-Methenyltetrahydrofolate + Ammonium | cytoplasm | 4.3.1.4 | TM_1560 | -
methenyltetrahydrofolate cyclohydrolase | H2O + 5,10-Methenyltetrahydrofolate <=> 10-Formyltetrahydrofolate + H+ | cytoplasm | 1.5.1.15, 3.5.4.9 | TM_1767 | -
5,10-methylenetetrahydrofolate reductase (NADH) reversible | 2 H+ + 5,10-Methylenetetrahydrofolate + Nicotinamide adenine dinucleotide - reduced <=> 5-Methyltetrahydrofolate + Nicotinamide adenine dinucleotide | cytoplasm | 1.5.1.20 | TM_0270 | -
Ornithine Decarboxylase | H+ + Ornithine => CO2 + Putrescine | cytoplasm | 4.1.1.17 | TM_1873 | -
beta-N-acetylhexosaminidase, cytosol | N,N'-diacetylchitobiose + H2O => 2 N-Acetyl-D-glucosamine | cytoplasm | 3.2.1.52 | TM_0809 | -
amylose hydrolysis by alpha-1,4-amylase | amylose (n=300 repeat units, alpha-1,4-glc) + 199 H2O => 100 D-Glucose + 100 Maltose | extracellular | - | TM_1840 | -
starch hydrolysis by alpha-1,4-amylase and alpha-1,6 pullulanase | 499 H2O + starch n=1200 repeat units (300 repeat units amylose, 900 repeat units amylopectin, corresponds to potatoe starch) => 100 D-Glucose + 100 Maltose + 300 Maltotriose | extracellular | - | TM_1840 and TM_1845 | -
L-arabinose isomerase | L-Arabinose <=> L-Ribulose | cytoplasm | 5.3.1.4, 5.3.1.5 | TM_0276 | -
L-ribulokinase (L-ribulose) (reversible) | ATP + L-Ribulose <=> ADP + H+ + L-Ribulose 5-phosphate | cytoplasm | - | TM_0284 | -
L-Arogenate hydro-lyase | L-Arogenate => CO2 + H2O + L-Phenylalanine | cytoplasm | 4.2.1.51, 4.2.1.91 | TM_0155 | -
Phenylalanyl-tRNA synthetase | ATP + L-Phenylalanine + tRNA(Phe) => AMP + L-Phenylalanyl-tRNA(Phe) + Diphosphate | cytoplasm | 6.1.1.20 | TM_0821 and TM_0822 | -
6-phospho-beta-glucosidase | 6-Phospho-beta-D-glucosyl-(1,4)-D-glucose + H2O => D-Glucose 6-phosphate + D-Glucose | cytoplasm | - | TM_1281 | -
glucose 6-phosphate dehydrogenase | D-Glucose 6-phosphate + Nicotinamide adenine dinucleotide phosphate => 6-phospho-D-glucono-1,5-lactone + H+ + Nicotinamide adenine dinucleotide phosphate - reduced | cytoplasm | - | TM_1155 | -
6-phosphogluconolactonase | 6-phospho-D-glucono-1,5-lactone + H2O => 6-Phospho-D-gluconate + H+ | cytoplasm | 3.1.1.31 | TM_1154 | -
phosphogluconate dehydrogenase | 6-Phospho-D-gluconate + Nicotinamide adenine dinucleotide phosphate => CO2 + Nicotinamide adenine dinucleotide phosphate - reduced + D-Ribulose 5-phosphate | cytoplasm | 1.1.1.351, 1.1.1.44 | TM_0438 | -
myo-Inositol-1-phosphate synthase | D-Glucose 6-phosphate => 1D-myo-Inositol 1-phosphate | cytoplasm | 5.5.1.4 | TM_1419 | -
myo-inositol 1-phosphatase | H2O + 1D-myo-Inositol 1-phosphate => myo-Inositol + Phosphate | cytoplasm | 3.1.3.25 | TM_1415 | -
phosphoglucomutase | D-Glucose 1-phosphate <=> D-Glucose 6-phosphate | cytoplasm | 5.4.2.2, 5.4.2.5, 5.4.2.8 | - | -
cellobiose phosphorylase | cellobiose + Phosphate <=> D-Glucose 1-phosphate + D-Glucose | cytoplasm | 2.4.1.20 | TM_1848 | -
UTP-glucose-1-phosphate uridylyltransferase | D-Glucose 1-phosphate + H+ + UTP <=> Diphosphate + UDPglucose | cytoplasm | - | TM_0862 | -
UDPglucose 4-epimerase | UDPglucose <=> UDPgalactose | cytoplasm | 5.1.3.2 | TM_0509 | -
galactose-1-phosphate uridylyltransferase | alpha-D-Galactose 1-phosphate + H+ + UTP <=> Diphosphate + UDPgalactose | cytoplasm | 2.7.7.10, 2.7.7.64 | TM_1191 or TM_0896 or TM_1191 or TM_0896 | -
UDPglucose 6-dehydrogenase | H2O + 2 Nicotinamide adenine dinucleotide + UDPglucose => 3 H+ + 2 Nicotinamide adenine dinucleotide - reduced + UDP-D-glucuronate | cytoplasm | 1.1.1.22 | TM_0583 | -
glucose-1-phosphate adenylyltransferase | ATP + D-Glucose 1-phosphate + H+ => ADPglucose + Diphosphate | cytoplasm | 2.7.7.27 | TM_0240 or TM_0239 | -
glycogen synthase (ADPGlc) | ADPglucose => ADP + Glycogen + H+ | cytoplasm | 2.4.1.21 | TM_0895 | -
hexokinase (D-glucose:ATP) | ATP + D-Glucose => ADP + D-Glucose 6-phosphate + H+ | cytoplasm | 2.7.1.1, 2.7.1.2 | TM_1469 | -
xylose isomerase | D-Glucose <=> D-Fructose | cytoplasm | 5.3.1.5 | TM_1667 | -
hexokinase (D-fructose:ATP) | ATP + D-Fructose => ADP + D-Fructose 6-phosphate + H+ | cytoplasm | 2.7.1.1, 2.7.1.4 | TM_0296 | -
Biotin synthase | Dethiobiotin + 2 Sulfur => Biotin + Hydrogen sulfide | cytoplasm | - | TM_1269 | -
biotin-[acetyl-CoA-carboxylase] ligase | ATP + Biotin + H+ => Biotinyl-5'-AMP + Diphosphate | cytoplasm | 6.2.1.11, 6.3.4.10, 6.3.4.11 | TM_0224 | -
O-succinylhomoserine lyase (H2S) | Hydrogen sulfide + O-Succinyl-L-homoserine => H+ + L-Homocysteine + Succinate | cytoplasm | 2.5.1.-, 2.5.1.48 | TM_1270 | -
butyrate kinase | ATP + Butyrate (n-C4:0) => ADP + Butanoyl phosphate | cytoplasm | - | TM_1754 | -
phosphate butyryltransferase | Butanoyl-CoA + Phosphate <=> Butanoyl phosphate + Coenzyme A | cytoplasm | 2.3.1.19 | TM_1755 | -
celluase | cellulose (n=4 repeating units) + H2O => 2 cellobiose | cytoplasm | - | TM_1524 | -
beta-glucosidase | cellobiose + H2O => 2 D-Glucose | cytoplasm | 3.2.1.21, 3.2.1.74 | TM_0025 or TM_0076 | -
celluase | cellulose (n=6 repeating units) + 2 H2O => 3 cellobiose | cytoplasm | - | TM_1524 | -
Creatinine synthase | Phosphocreatine => Creatinine + H+ + Phosphate | cytoplasm | - | S_0001 | -
Creatinine amidohydrolase | Creatinine + H2O => Creatine | cytoplasm | 3.5.2.10 | TM_0413 | -
cytidylate kinase (CMP) | ATP + CMP <=> ADP + CDP | cytoplasm | 2.7.4.14, 2.7.4.25 | TM_1443 | -
dihydroxy-acid dehydratase (2,3-dihydroxy-3-methylbutanoate) | (R)-2,3-Dihydroxy-3-methylbutanoate => 3-Methyl-2-oxobutanoate + H2O | cytoplasm | 4.2.1.9 | TM_0551 | -
endoglucanase (beta-1,4 glc) (extracellular) | celluose (n=500 repeating units, beta-1,4 glc) + 124 H2O => 125 cellulose (n=4 repeating units) | extracellular | - | TM_1525 or TM_0305 | -
fructose-1-phosphate kinase reversible | ATP + D-Fructose 1-phosphate => ADP + D-Fructose 1,6-bisphosphate + H+ | cytoplasm | 2.7.1.56 | TM_0828 | -
alpha-fucosidase, cytosol | H2O + PA6 => L-Fucose + de-Fuc form of PA6 | cytoplasm | - | TM_0306 | -
L-fucose isomerase | L-Fucose <=> L-fuculose | cytoplasm | 5.3.1.3 | TM_0307 | -
alpha-fucosidase, cytosol | H2O + keratan sulfate I => L-Fucose + keratan sulfate I, degradation product 1 | cytoplasm | - | TM_0306 | -
aldose 1-epimerase (galactose) | beta D-Galactose => D-Galactose | cytoplasm | 5.1.3.3 | TM_0282 | -
galactokinase | ATP + D-Galactose => ADP + alpha-D-Galactose 1-phosphate + H+ | cytoplasm | - | TM_1190 | -
hydrolysis of galactomannan | galactomannan(n=4 repeat units mannose, alpha-1,4 man) + 3 H2O => D-Galactose + 3 D-Mannose | cytoplasm | - | TM_1751 and TM_1752 and TM_1192 and TM_1624 | -
hexokinase (D-mannose:ATP) | ATP + D-Mannose => ADP + H+ + D-Mannose 6-phosphate | cytoplasm | 2.7.1.1, 2.7.1.7 | - | -
mannitol dehydrogenase | D-Mannitol + Nicotinamide adenine dinucleotide <=> H+ + D-Mannose + Nicotinamide adenine dinucleotide - reduced | cytoplasm | 1.1.1.255 | TM_0298 | -
hydrolysis of galactomannan | galactomannan(n=6 repeat units mannose, alpha-1,4 man) + 5 H2O => 2 D-Galactose + 4 D-Mannose | cytoplasm | - | TM_1751 and TM_1752 and TM_1192 and TM_1624 | -
hydrolysis of galactomannan (extracellular) | galactomannan (n=600 repeat units mannose, alpha-1,4 man) + 149 H2O => 150 galactomannan(n=4 repeat units mannose, alpha-1,4 man) | extracellular | - | TM_1227 | -
hydrolysis of galactomannan (extracellular) | galactomannan (n=600 repeat units mannose, alpha-1,4 man) + 99 H2O => 100 galactomannan(n=6 repeat units mannose, alpha-1,4 man) | extracellular | - | TM_1227 | -
hydrolysis of galactomannan (extracellular) | galactomannan (n=600 repeat units mannose, alpha-1,4 man) + 124 H2O => 75 galactomannan(n=4 repeat units mannose, alpha-1,4 man) + 50 galactomannan(n=6 repeat units mannose, alpha-1,4 man) | extracellular | - | TM_1227 | -
hydrolysis of glucomannan | glucomannan (n=4 repeat units, glc beta-1,4 man) + 3 H2O => D-Glucose + 3 D-Mannose | cytoplasm | - | TM_1751 and TM_1752 and TM_1624 | -
hydrolysis of glucomannan | glucomannan (n=6 repeat units, glc beta-1,4 man) + 5 H2O => 2 D-Glucose + 4 D-Mannose | cytoplasm | - | TM_1751 and TM_1752 and TM_1624 | -
hydrolysis of glucomannan (extracellular) | glucomannan (n=600 repeat units, glc beta-1,4 man) + 149 H2O => 150 glucomannan (n=4 repeat units, glc beta-1,4 man) | extracellular | - | TM_0305 and TM_1227 | -
hydrolysis of glucomannan (extracellular) | glucomannan (n=600 repeat units, glc beta-1,4 man) + 99 H2O => 100 glucomannan (n=6 repeat units, glc beta-1,4 man) | extracellular | - | TM_0305 and TM_1227 | -
hydrolysis of glucomannan (extracellular) | glucomannan (n=600 repeat units, glc beta-1,4 man) + 124 H2O => 75 glucomannan (n=4 repeat units, glc beta-1,4 man) + 50 glucomannan (n=6 repeat units, glc beta-1,4 man) | extracellular | - | TM_0305 and TM_1227 | -
glucan hydrolysis by beta-1,4- and beta-1,3 glucosidase | beta-1,3/1,4-glucan (Barley, n=4, Glc beta1->3,4 Glc) + 3 H2O => 4 D-Glucose | cytoplasm | - | TM_0024 or (TM_0025 or TM_0076) or TM_1524 | -
glucan hydrolysis by beta-1,4- and beta-1,3 glucosidase | beta-1,3/1,4-glucan (Barley, n=6, Glc beta1->3,4 Glc) + 5 H2O => 6 D-Glucose | cytoplasm | - | TM_1524 or (TM_0025 or TM_0076) or TM_0024 | -
glucan hydrolysis by beta-1,4- and beta-1,3 glucosidase | beta-1,3/1,4-glucan (Barley, n=1500, Glc beta1->3,4 Glc) + 249 H2O => 250 beta-1,3/1,4-glucan (Barley, n=6, Glc beta1->3,4 Glc) | extracellular | - | TM_0305 or TM_1525 | -
glucan hydrolysis by beta-1,4- and beta-1,3 glucosidase | beta-1,3/1,4-glucan (Barley, n=1500, Glc beta1->3,4 Glc) + 309 H2O => 180 beta-1,3/1,4-glucan (Barley, n=4, Glc beta1->3,4 Glc) + 130 beta-1,3/1,4-glucan (Barley, n=6, Glc beta1->3,4 Glc) | extracellular | - | TM_1525 or TM_0305 | -
glucan hydrolysis by beta-1,4- and beta-1,3 glucosidase | beta-1,3/1,4-glucan (Barley, n=1500, Glc beta1->3,4 Glc) + 374 H2O => 375 beta-1,3/1,4-glucan (Barley, n=4, Glc beta1->3,4 Glc) | extracellular | - | TM_0305 or TM_1525 | -
glycogen hydrolysis by samylases | glycogen (n=1500 repeat units) (glc alpha 1,4/6 glc) + 1124 H2O => 750 D-Glucose + 375 Maltose | extracellular | - | TM_1840 | -
gluconokinase | ATP + D-Gluconate => 6-Phospho-D-gluconate + ADP + H+ | cytoplasm | 2.7.1.12 | TM_0443 | -
Glycerophosphodiester phosphodiesterase (Glycerophosphocholine) | sn-Glycero-3-phosphocholine + H2O => Choline + Glycerol 3-phosphate + H+ | cytoplasm | 3.1.4.2, 3.1.4.46 | TM_1621 | -
Glycerophosphodiester phosphodiesterase (Glycerophosphoethanolamine) | sn-Glycero-3-phosphoethanolamine + H2O => Ethanolamine + Glycerol 3-phosphate + H+ | cytoplasm | 3.1.4.2, 3.1.4.46 | TM_1621 | -
GTP cyclohydrolase I | GTP + H2O => 2-Amino-4-hydroxy-6-(erythro-1,2,3-trihydroxypropyl)dihydropteridine triphosphate + Formate + H+ | cytoplasm | 3.5.4.16 | TM_0039 | -
alkaline phosphatase (Dihydroneopterin) | 2-Amino-4-hydroxy-6-(erythro-1,2,3-trihydroxypropyl)dihydropteridine triphosphate + 3 H2O => Dihydroneopterin + 2 H+ + 3 Phosphate | cytoplasm | 3.1.3.1 | TM_0156 | -
dihydroneopterin aldolase | Dihydroneopterin => 2-Amino-4-hydroxy-6-hydroxymethyl-7,8-dihydropteridine + Glycolaldehyde + H+ | cytoplasm | - | - | -
2-amino-4-hydroxy-6-hydroxymethyldihydropteridine diphosphokinase | 2-Amino-4-hydroxy-6-hydroxymethyl-7,8-dihydropteridine + ATP => 2-Amino-4-hydroxy-6-hydroxymethyl-7,8-dihydropteridine diphosphate + AMP + H+ | cytoplasm | - | TM_0041 | -
Dihydroneopterin triphosphate pyrophosphatase | 2-Amino-4-hydroxy-6-(erythro-1,2,3-trihydroxypropyl)dihydropteridine triphosphate + H2O => Dihydroneopterin monophosphate + H+ + Diphosphate | cytoplasm | 3.6.1.67 | TM_0317 | -
Dihydroneopterin monophosphate dephosphorylase | Dihydroneopterin monophosphate + H2O => Dihydroneopterin + Phosphate | cytoplasm | 3.6.1, 3.6.1.- | TM_0317 | -
6-pyruvoyltetrahydropterin synthase | 2-Amino-4-hydroxy-6-(erythro-1,2,3-trihydroxypropyl)dihydropteridine triphosphate => 6-Pyruvoyl-5,6,7,8-tetrahydropterin + Inorganic triphosphate | cytoplasm | 4.2.3.12 | TM_0038 | -
GTP cyclohydrolase II | GTP + 3 H2O => 2,5-Diamino-6-hydroxy-4-(5'-phosphoribosylamino)-pyrimidine + Formate + 2 H+ + Diphosphate | cytoplasm | - | TM_1826 | -
diaminohydroxyphosphoribosylaminopyrimidine deaminase | 2,5-Diamino-6-hydroxy-4-(5'-phosphoribosylamino)-pyrimidine + H2O + H+ => 5-Amino-6-(5'-phosphoribosylamino)uracil + Ammonium | cytoplasm | - | TM_1828 | -
5-amino-6-(5-phosphoribosylamino)uracil reductase | 5-Amino-6-(5'-phosphoribosylamino)uracil + H+ + Nicotinamide adenine dinucleotide phosphate - reduced => 5-Amino-6-(5'-phosphoribitylamino)uracil + Nicotinamide adenine dinucleotide phosphate | cytoplasm | 1.1.1.193 | TM_1828 | -
pyrimidine phosphatase | 5-Amino-6-(5'-phosphoribitylamino)uracil + H2O => 4-(1-D-Ribitylamino)-5-aminouracil + Phosphate | cytoplasm | 3.1.3.-, 3.1.3.104 | - | -
glucuronate isomerase (D-galacturonate) | D-Galacturonate <=> D-Tagaturonate | cytoplasm | 5.3.1.12 | TM_0064 | -
aldose 1-epimerase | alpha D-glucose <=> beta D-glucose | cytoplasm | 5.1.3.3 | TM_0282 | -
aldose 1-epimerase (glucose) | beta D-glucose => D-Glucose | cytoplasm | - | TM_0282 | -
HCO3 equilibration reaction | CO2 + H2O <=> H+ + Bicarbonate | cytoplasm | 4.2.1.1 | S_0001 | -
Propionyl-CoA carboxylase | ATP + Bicarbonate + Propanoyl-CoA => ADP + H+ + (S)-Methylmalonyl-CoA + Phosphate | cytoplasm | 6.4.1.3 | TM_0716 and TM_0717 | -
L-hydroxyproline reductase (NADP) | L-1-Pyrroline-3-hydroxy-5-carboxylate + 2 H+ + Nicotinamide adenine dinucleotide phosphate - reduced => trans-4-Hydroxy-L-proline + Nicotinamide adenine dinucleotide phosphate | cytoplasm | 1.5.1.12, 1.5.1.2 | TM_0578 | -
homoserine dehydrogenase (NADPH) | L-Homoserine + Nicotinamide adenine dinucleotide phosphate <=> L-Aspartate 4-semialdehyde + H+ + Nicotinamide adenine dinucleotide phosphate - reduced | cytoplasm | 1.1.1.3 | TM_0547 | -
homoserine kinase | ATP + L-Homoserine => ADP + H+ + O-Phospho-L-homoserine | cytoplasm | 2.7.1.39 | TM_0545 | -
threonine synthase | H2O + O-Phospho-L-homoserine => Phosphate + L-Threonine | cytoplasm | 4.2.3.1 | TM_0546 | -
L-threonine deaminase | L-Threonine => 2-Oxobutanoate + Ammonium | cytoplasm | 4.3.1.19 | TM_0356 | -
Threonyl-tRNA synthetase | ATP + L-Threonine + tRNA(Thr) => AMP + Diphosphate + L-Threonyl-tRNA(Thr) | cytoplasm | 6.1.1.3 | TM_0740 | -
Isoleucyl-tRNA synthetase | ATP + L-Isoleucine + tRNA(Ile) => AMP + L-Isoleucyl-tRNA(Ile) + Diphosphate | cytoplasm | 6.1.1.5 | TM_1361 | -
3-isopropylmalate dehydrogenase reversible | 3-Carboxy-2-hydroxy-4-methylpentanoate + Nicotinamide adenine dinucleotide <=> 3-Carboxy-4-methyl-2-oxopentanoate + H+ + Nicotinamide adenine dinucleotide - reduced | cytoplasm | - | TM_0556 | -
2-Oxo-4-methyl-3-carboxypentanoate decarboxylation | 3-Carboxy-4-methyl-2-oxopentanoate + H+ => 4-Methyl-2-oxopentanoate + CO2 | cytoplasm | 1.1.1.85 | S_0001 | -
3-isopropylmalate dehydratase | 3-Carboxy-2-hydroxy-4-methylpentanoate <=> 2-Isopropylmaleate + H2O | cytoplasm | 4.2.1.33 | TM_0554 and TM_0555 | -
b-galactosidase | H2O + Lactose => D-Galactose + D-Glucose | cytoplasm | 3.2.1.108, 3.2.1.23 | TM_1195 or TM_1193 | -
Leucyl-tRNA synthetase | ATP + L-Leucine + tRNA(Leu) => AMP + L-Leucyl-tRNA(Leu) + Diphosphate | cytoplasm | 6.1.1.4 | TM_0168 | -
laminaribiase | H2O + Laminaribiose => 2 D-Glucose | cytoplasm | - | TM_0025 or TM_0076 | -
Laminarinase (extracellular) | 14 H2O + laminarin (n=30 repeat units, beta -1,3 glc) => 15 Laminaribiose | extracellular | - | TM_0024 | -
mannase | H2O + mannotetraose => D-Mannose + mannotriose (beta-1,4) | cytoplasm | - | TM_1624 | -
mannase | H2O + mannotriose (beta-1,4) => D-Mannose + Mannobiose (beta-1,4) | cytoplasm | - | TM_1624 | -
mannase | H2O + Mannobiose (beta-1,4) => 2 D-Mannose | cytoplasm | - | TM_1624 | -
3-Mercaptolactate:NAD+ oxidoreductase irreversible | H+ + Mercaptopyruvate + Nicotinamide adenine dinucleotide - reduced => 3-Mercaptolactate + Nicotinamide adenine dinucleotide | cytoplasm | 1.1.1.27 | TM_1867 | -
Maltodextrin glucosidase (maltotetraose) | H2O + Maltotetraose => D-Glucose + Maltotriose | cytoplasm | - | TM_1835 | -
Maltodextrin glucosidase (maltotriose) | H2O + Maltotriose => D-Glucose + Maltose | cytoplasm | 3.2.1.20 | TM_1835 or TM_1438 | -
alpha-glucosidase | H2O + Maltose => 2 D-Glucose | cytoplasm | 3.2.1.20 | TM_1834 | -
mannitol dehydrogenase (fructose) | D-Mannitol + Nicotinamide adenine dinucleotide => D-Fructose + H+ + Nicotinamide adenine dinucleotide - reduced | cytoplasm | 1.1.1.11, 1.1.1.67 | - | -
D-mannonate hydrolyase | D-Mannonate <=> 2-Dehydro-3-deoxy-D-gluconate + H2O | cytoplasm | - | TM_0069 | -
2-dehydro-3-deoxygluconokinase reversible | 2-Dehydro-3-deoxy-D-gluconate + ATP <=> 2-Dehydro-3-deoxy-D-gluconate 6-phosphate + ADP + H+ | cytoplasm | - | TM_0067 | -
5-methylthioribose-1-phosphate isomerase irreversible | 5-Methylthio-5-deoxy-D-ribose 1-phosphate => 5-Methylthio-5-deoxy-D-ribulose 1-phosphate | cytoplasm | - | TM_0911 | -
NAD-linked hydrogenase | H+ + Nicotinamide adenine dinucleotide - reduced => H2 + Nicotinamide adenine dinucleotide | cytoplasm | 1.12.1.2, 1.12.1.5 | TM_1426 and TM_1425 and TM_1424 | -
NADH peroxidase | Hydrogen peroxide + H+ + Nicotinamide adenine dinucleotide - reduced => 2 H2O + Nicotinamide adenine dinucleotide | cytoplasm | 1.11.1.1 | - | -
NAD kinase | ATP + Nicotinamide adenine dinucleotide => ADP + H+ + Nicotinamide adenine dinucleotide phosphate | cytoplasm | 2.7.1.23 | TM_1733 | -
nucleoside-diphosphate kinase (ATP:UDP) | ATP + UDP <=> ADP + UTP | cytoplasm | 2.7.4.6 | - | -
Nucleoside triphosphate pyrophosphorylase (utp) | H2O + UTP => H+ + Diphosphate + UMP | cytoplasm | 3.6.1.8, 3.6.1.9 | TM_0913 | -
nicotinamide-nucleotide adenylyltransferase | ATP + H+ + NMN <=> Nicotinamide adenine dinucleotide + Diphosphate | cytoplasm | - | TM_0097 | -
NADH oxidase | H+ + Nicotinamide adenine dinucleotide - reduced + O2 => Hydrogen peroxide + Nicotinamide adenine dinucleotide | cytoplasm | 1.6.3.1, 1.6.3.3 | TM_1432 and TM_1433 | -
5'-nucleotidase (CMP) | CMP + H2O => Cytidine + Phosphate | cytoplasm | 3.1.3.5, 3.1.3.91 | TM_1662 or TM_1878 | -
5'-nucleotidase (dTMP) | H2O + NMN => Phosphate + N-Ribosylnicotinamide | cytoplasm | 3.1.3.35, 3.1.3.5, 3.1.3.89 | TM_1662 or TM_1878 | -
5'-nucleotidase (AMP) | AMP + H2O => Adenosine + Phosphate | cytoplasm | 3.1.3.5 | TM_1662 or TM_1878 | -
Nucleoside triphosphate pyrophosphorylase (gtp) | GTP + H2O => GMP + H+ + Diphosphate | cytoplasm | 3.6.1.-, 3.6.1.8, 3.6.1.9 | TM_0913 | -
Nucleoside triphosphate pyrophosphorylase (atp) | ATP + H2O => AMP + H+ + Diphosphate | cytoplasm | 3.6.1.8, 3.6.1.9 | TM_0913 | -
orotidine-5'-phosphate decarboxylase | H+ + Orotidine 5'-phosphate => CO2 + UMP | cytoplasm | 4.1.1.23 | TM_0332 | -
inorganic diphosphatase | H2O + Diphosphate => H+ + 2 Phosphate | cytoplasm | 3.6.1.1 | TM_0587 or TM_0913 | -
pullulane hydrolysis by alpha-1,6 pullulanase and ? | 399 H2O + pullulan (n=1200 repeat units, alpha-1,4 and alph-1,6 bounds) => 400 Maltotriose | extracellular | - | TM_1845 | -
raffinose hydrolyzing enzyme | H2O + Raffinose => D-Fructose + Melibiose | cytoplasm | 3.2.1.26 | TM_1414 | -
a-galactosidase (melibiose) | H2O + Melibiose => D-Galactose + D-Glucose | cytoplasm | 3.2.1.22 | TM_1192 | -
L-rhamnose isomerase | L-Rhamnose <=> L-Rhamnulose | cytoplasm | 5.3.1.14 | TM_1071 | -
rhamnulokinase | ATP + L-Rhamnulose => ADP + H+ + L-Rhamnulose 1-phosphate | cytoplasm | 2.7.1.5 | TM_1073 | -
Seryl-tRNA synthetase | ATP + L-Serine + tRNA(Ser) => AMP + Diphosphate + L-Seryl-tRNA(Ser) | cytoplasm | 6.1.1.11 | TM_1379 | -
succinate dehydrogenase cytochrome b | Flavin adenine dinucleotide reduced + Ubiquinone <=> Flavin adenine dinucleotide oxidized + Ubiquinol | cytoplasm | - | TM_0428 and TM_0427 | -
sucrose hydrolyzing enzyme | H2O + Sucrose => D-Fructose + D-Glucose | cytoplasm | 2.4.1.10, 2.4.1.4, 2.4.1.9 | TM_1414 or (TM_1068 or TM_0752) | -
sulfide dehydrogenase | H+ + Nicotinamide adenine dinucleotide phosphate - reduced + Sulfur => Hydrogen sulfide + Nicotinamide adenine dinucleotide phosphate | cytoplasm | 1.8.1.18 | - | -
alpha,alpha-trehalase | H2O + Trehalose => 2 D-Glucose | cytoplasm | 3.2.1.28 | - | -
tyrosyl-tRNA synthetase | ATP + tRNA(Tyr) + L-Tyrosine => AMP + Diphosphate + L-Tyrosyl-tRNA(Tyr) | cytoplasm | 6.1.1.1 | TM_0478 | -
Valyl-tRNA synthetase | ATP + tRNA(Val) + L-Valine => AMP + Diphosphate + L-Valyl-tRNA(Val) | cytoplasm | 6.1.1.9 | TM_1817 | -
xylanase (endo-acting) (extracellular) | H2O + Xylan (12 backbone units, 3 glcur side chain) => Xylan (4 backbone units, 1 glcur side chain) + Xylan (8 backbone units, 2 glcur side chain) | extracellular | - | TM_0070 or TM_0061 | -
xylanase (endo-acting) (extracellular) | H2O + Xylan (8 backbone units, 2 glcur side chain) => 2 Xylan (4 backbone units, 1 glcur side chain) | extracellular | - | TM_0061 or TM_0070 | -